RPL23AP32 (Homo sapiens): relations recorded in Comparative Toxicogenomics Database
This database curates links between chemicals and genes. Its gene-to-gene pairs are inferred by rule, often only because both genes are linked to the same chemical, so the cited papers may not show a direct effect.

RPL23AP32 has its expression controlled by INS [PMID 28628672].
RPL23AP32 is affected by 3-isobutyl-1-methyl-7H-xanthine [PMID 28628672]; 4,4'-sulfonyldiphenol [PMID 28628672]; aflatoxin B1 [PMID 27153756]; bisphenol A [PMID 28628672]; bisphenol F [PMID 28628672]; copper(II) sulfate [PMID 19549813]; cyclosporin A [PMID 27989131]; dexamethasone [PMID 28628672]; indometacin [PMID 28628672]; nickel atom [PMID 25583101]; silicon dioxide [PMID 25895662].